# NKAPL
Organism: Homo sapiens
Identifier: Q5M9Q1
Protein name: NKAP-like protein

Regulation collected from pathway and interaction resources:
1. AR (Androgen receptor) regulates transcription of NKAPL [HTRIdb; PMID 20610535]

Intercellular roles and location: intracellular